Subunit: SLC16A2
Organism: Homo sapiens

Complexes listed under this subunit:
1. SLC16A2 x2 [PDB; PDB:8zkn, PDB:8zko]